A KEGG ortholog group

[Reactions catalysed]
  [Protein]-3-O-(N-acetyl-D-glucosaminyl)-L-serine + H2O <=> [Protein]-L-serine + N-Acetyl-D-glucosamine (R09672)
  [Protein]-3-O-(N-acetyl-D-glucosaminyl)-L-threonine + H2O <=> [Protein]-L-threonine + N-Acetyl-D-glucosamine (R09673)

[Pathways]
  Insulin resistance (map04931)

[Functional classification]
  Enzymes > 2. Transferases > 2.3  Acyltransferases > 2.3.1  Transferring groups other than aminoacyl groups > 2.3.1.48  histone acetyltransferase
  Enzymes > 3. Hydrolases > 3.2  Glycosylases > 3.2.1  Glycosidases, i.e. enzymes that hydrolyse O- and S-glycosyl compounds > 3.2.1.169  protein O-GlcNAcase

Name of this ortholog: protein O-GlcNAcase / histone acetyltransferase
KEGG ortholog K15719
Symbol: NCOAT, MGEA5
EC: 3.2.1.169, 2.3.1.48

[Genes in model organisms]
  Homo sapiens (human): OGA
  Mus musculus (house mouse): Oga
  Drosophila melanogaster (fruit fly): Oga
  Rattus norvegicus (rat): Oga
  Danio rerio (zebrafish): si:dkey-183c6.8, oga, ogal

[Cross-references]
  GO: 0004402
  CAZy: GH84

[References]
  Toleman C et al. Location and characterization of the O-GlcNAcase active site. Biochim Biophys Acta 1760:829-39 (2006) doi:10.1016/j.bbagen.2006.01.017
